DTTP biosynthesis in Polaromonas sp. (strain JS666 / ATCC BAA-500)

Class: Pyrimidine metabolism

Member: Thymidylate synthase, gene thyA (Bpro_1823), UniProt Q12CI6, EC 2.1.1.45
  dUMP + (6R)-5,10-methylene-5,6,7,8-tetrahydrofolate = 7,8-dihydrofolate + dTMP [RHEA:12104]
  Location: Cytoplasm
  Function: Catalyzes the reductive methylation of 2'-deoxyuridine-5'-monophosphate (dUMP) to 2'-deoxythymidine-5'-monophosphate (dTMP) while utilizing 5,10-methylenetetrahydrofolate (mTHF) as the methyl donor and reductant in the reaction, yielding dihydrofolate (DHF) as a by-product. This enzymatic reaction provides an intracellular de novo source of dTMP, an essential precursor for DNA biosynthesis.
  Evidence for the pathway: by sequence model
